Relations of Homo sapiens 17beta-hydroxy-5alpha-androstan-3-one in Recon X, through Pathway Commons
Pathway Commons derived these pairs by rule from the database's reactions. Any PMIDs belong to those reactions, and may not test the pair.

17beta-hydroxy-5alpha-androstan-3-one is produced from 5alpha-Dihydrotestosterone sulfate [PMID 11886493]; 5alpha-androstane-3alpha,17beta-diol [PMID 10487690, 11134149]; androst-5-ene-3beta,17beta-diol [PMID 10487690, 11134149]; testosterone [PMID 1944596, 2339109, 9208814, 9536209, 17986282].
17beta-hydroxy-5alpha-androstan-3-one is used to produce 5alpha-Dihydrotestosterone sulfate [PMID 1588921, 11886493, 16399349]; 5alpha-androstane-3alpha,17beta-diol [PMID 10487690, 11134149]; 5alpha-dihydrotestosterone 17-O-(beta-D-glucuronide) [PMID 11300766]; UDP(3-) [PMID 11300766]; adenosine 3',5'-bismonophosphate(4-) [PMID 1588921, 16399349]; androst-5-ene-3beta,17beta-diol [PMID 10487690, 11134149].
17beta-hydroxy-5alpha-androstan-3-one reacts with 3'-phosphonato-5'-adenylyl sulfate(4-) [PMID 1588921, 16399349]; UDP-alpha-D-glucuronate(3-) [PMID 11300766]; sulfate [PMID 11886493].